An enzyme class
Reactions measured:
- NAD+ + 3beta-Hydroxyandrost-5-en-17-one <-> NADH + H+ + Androst-4-ene-3,17-dione
- NADP+ + 3beta-Hydroxyandrost-5-en-17-one <-> H+ + NADPH + Androst-4-ene-3,17-dione
- NAD+ + Pregnenolone <-> NADH + H+ + Progesterone
- NADP+ + Pregnenolone <-> H+ + NADPH + Progesterone
- NADH + H+ + Testosterone <-> NAD+ + Androst-5-ene-3beta,17beta-diol
- NADH + H+ + Cortisol <-> NAD+ + 11beta,17alpha,21-Trihydroxypregnenolone
- NAD+ + 3beta-Hydroxy-delta5-steroid <-> NADH + H+ + 3-Oxo-delta5-steroid
- NAD+ + 17alpha-Hydroxypregnenolone <-> NADH + H+ + 17alpha-Hydroxyprogesterone
- NADP+ + 17alpha-Hydroxypregnenolone <-> H+ + NADPH + 17alpha-Hydroxyprogesterone
- NAD+ + 21-Hydroxypregnenolone <-> NADH + H+ + 11-Deoxycorticosterone
- NADP+ + 21-Hydroxypregnenolone <-> H+ + NADPH + 11-Deoxycorticosterone
- NADH + H+ + 16alpha-Hydroxyandrost-4-ene-3,17-dione <-> NAD+ + 16alpha-Hydroxydehydroepiandrosterone
- H+ + NADPH + 16alpha-Hydroxyandrost-4-ene-3,17-dione <-> NADP+ + 16alpha-Hydroxydehydroepiandrosterone
- NADH + H+ + 11-Deoxycortisol <-> NAD+ + 17alpha,21-Dihydroxypregnenolone
- NAD+ + 3beta-Hydroxyandrost-5-en-17-one <-> NADH + H+ + Androst-5-ene-3,17-dione
- NADP+ + 3beta-Hydroxyandrost-5-en-17-one <-> H+ + NADPH + Androst-5-ene-3,17-dione
- NADH + H+ + 5beta-Androstane-17beta-ol-3-one <-> NAD+ + Androstanediol

EC 1.1.1.145, 3beta-hydroxy-Delta5-steroid dehydrogenase (SABIO-RK enzyme)
Other names: 3beta-hydroxy-Delta5-steroid:NAD+ 3-oxidoreductase; progesterone reductase; Delta5-3beta-hydroxysteroid dehydrogenase; 3beta-hydroxy-5-ene steroid dehydrogenase; 3beta-hydroxy steroid dehydrogenase/isomerase; 3beta-hydroxy-Delta5-C27-steroid dehydrogenase/isomerase; 3beta-hydroxy-Delta5-C27-steroid oxidoreductase; 3beta-hydroxy-5-ene-steroid oxidoreductase; steroid-Delta5-3beta-ol dehydrogenase; 3beta-HSDH; 5-ene-3-beta-hydroxysteroid dehydrogenase; 3beta-hydroxy-5-ene-steroid dehydrogenase
Class: Oxidoreductases > Acting on the CH-OH group of donors > With NAD(+) or NADP(+) as acceptor